Organism: Homo sapiens

Complexes listed under this subunit:
1. [this subunit] x2 [PDB; PDB:6dxr, PDB:6nf3, PDB:6dz6, PDB:6dvu]

Subunit: APOC1